Pathway: glycine biosynthesis
Organism: Escherichia coli (strain K12 / DH10B)

Class: Amino-acid biosynthesis

Sub-pathway: glycine from L-serine
Step 1 of 1: Serine hydroxymethyltransferase, gene glyA (ECDH10B_2718), UniProt B1XB26, EC 2.1.2.1
  (6R)-5,10-methylene-5,6,7,8-tetrahydrofolate + glycine + H2O = (6S)-5,6,7,8-tetrahydrofolate + L-serine [RHEA:15481]
  Cofactors: pyridoxal 5'-phosphate
  Location: Cytoplasm
  Evidence for the pathway: by sequence model
